Functional Desaturase Fads1 (Δ5) and Fads2 (Δ6) Orthologues Evolved before the Origin of Jawed Vertebrates
Functional Desaturase Fads1 (Δ5) and Fads2 (Δ6) Orthologues Evolved before the Origin of Jawed Vertebrates. Luís Filipe Costa Castro, et al. PLoS One. 2012;7(2):e31950. PMC3285190, F1

. Biosynthetic pathway of very long chain-PUFA (VLC-PUFA).
